PTGES3
Type: protein
Organism: Homo sapiens
Identifier: Q15185
Protein name: Prostaglandin E synthase 3

Curated causal relations that act on it:
1. CSNK2A1 (Casein kinase II subunit alpha) up-regulates PTGES3 by phosphorylation at Ser118 (DDSDEDMsNFDRFSE), Ser113 (WKDWEDDsDEDMSNF).
  Evidence (PMID 15040786; Homo sapiens): Cpges-activating protein kinase is ck-ii (casein kinase ii). Mutations of either of two predicted ck-ii phosphorylation sites on cpges (ser113 and ser118) abrogated its phosphorylation and activation both in vitro and in vivo. Hypoxia induced the mitogen-activated protein kinase-mediated phosphorylation of a single serine residue, ser(122), in the protein, and site-directed mutagenesis demonstrated that ser(122) phosphorylation was necessary for hypoxic acceleration of tal1 turnover.
  Evidence (PMID 15040786; Homo sapiens): Several lines of evidence suggest that a cpges-activating protein kinase is ck-ii (casein kinase ii). Recombinant cpges was phosphorylated directly by and associated with ck-ii in vitro, resulting in marked reduction of the k m for the substrate pgh2.